Target: PARP1
Organism: Homo sapiens
Identifier: P09874
Protein name: Poly [ADP-ribose] polymerase 1

Regulation collected from pathway and interaction resources:
- PARP1 (Poly [ADP-ribose] polymerase 1) inhibits PARP1 [BioGRID, HINT, HPRD, IntAct, Lit-BM-17, NetPath, SPIKE; PMID 15737996, 20388712, 25673562, 12519782, 14706823, 14734561, 15293985, 15733846, 16204234, 17283121, 21233213, 22362888, 22582261, 22683995, 23473053, 23481255, 23742272, 23850199, 24922587, 25195882, 26222319, 26344098, 26356822, 27067600, 28001384, 28190768, 28442756, 29335205, 29487285, 31911551, 32241924, 32435397, 33264017, 33361107, 33511412, 34570508, 35219381, 35637285, 35793673, 37843892, 38372302, 38482564, 24636898, 15640154, 17276427]
- ATR (Serine/threonine-protein kinase ATR) inhibits PARP1 [ACSN, PhosphoSite, REACH, SIGNOR, Sparser; PMID 11877377, 15459660, 15798197, 17102137, 17116885, 17296725, 17384638, 17582221, 18677104, 19282663, 19622404, 19793801, 33811702]
- CASP3 (Caspase-3) inhibits (majority of sources) or activates PARP1 [BioGRID, CA1, Cui2007, ELM, HINT, InnateDB, IntAct, Macrophage, SIGNOR, SPIKE, Wang; PMID 32223133, 7596430, 10438458, 8090205, 17167422, 18723680, 19549685, 19713971, 22451931, 8642305, 9875225, 7774019, 11907276]
- MET (Hepatocyte growth factor receptor) activates PARP1 [PhosphoSite, REACH, RLIMS-P, SIGNOR, Sparser, iPTMnet; PMID 26779812, 31399520, 28255272, 29805738, 30573522, 31835379, 32180937, 32201536, 32405340, 32563252, 33015624, 33520371]
- ATM (Serine-protein kinase ATM) acts on PARP1 [ACSN, BioGRID, SPIKE; PMID 11877377, 12607003, 15459660, 15964794, 16163361, 17303408, 23847781, 17428792, 17525332]
- CASP7 (Caspase-7) inhibits PARP1 [Cui2007, HINT, InnateDB, Macrophage, SIGNOR, SPIKE, Wang; PMID 18723680, 22451931, 9875225, 11170436, 1558065, 9463409, 11058599, 16374543]
- APLF (Aprataxin and PNK-like factor) activates PARP1 [BioGRID, DIP, DOMINO, HINT, IntAct, SPIKE; PMID 20098424, 18172500, 17396150, 33961781]
- PARG (Poly(ADP-ribose) glycohydrolase) inhibits PARP1 [ACSN, SPIKE; PMID 196269035, 22469522, 22713970, 17276427]
- PRKDC (DNA-dependent protein kinase catalytic subunit) acts on PARP1 [HINT, HPRD, PhosphoPoint; PMID 20085707, 21575865, 35271311, 9398855]
- CDK2 (Cyclin-dependent kinase 2) activates PARP1 [InnateDB, SIGNOR, Sparser; PMID 21319273, 31399520, 22948662]
- CDK5 (Cyclin-dependent kinase 5) inhibits PARP1 [ACSN, PhosphoSite, RLIMS-P, SIGNOR; PMID 21922195, 23589330, 25069723]
- CHFR (E3 ubiquitin-protein ligase CHFR) inhibits PARP1 [DIP, HINT, SIGNOR; PMID 18172500, 23268447, 35271311]
- IKBKB (Inhibitor of nuclear factor kappa-B kinase subunit beta) acts on PARP1 [PhosphoPoint, SPIKE; PMID 14743216, 17145710, 20301198]
- MAPK1 (Mitogen-activated protein kinase 1) activates PARP1 [HPRD, PhosphoSite, REACH, RLIMS-P, SIGNOR, Sparser, Wang, iPTMnet, phosphoELM; PMID 16627622, 23597856, 26637332]
- SUMO1 (Small ubiquitin-related modifier 1) inhibits PARP1 [HINT, SPIKE; PMID 19596686, 19779455, 19622798]
- EP300 (Histone acetyltransferase p300) activates PARP1 [HINT, SPIKE; PMID 12960163, 16204234]
- BCL2 (Apoptosis regulator Bcl-2) inhibits PARP1 [HPRD, Wang; PMID 11790116]
- CASP1 (Caspase-1) acts on PARP1 [HPRD, HPRD-phos; PMID 7642516]
- CASP3 complex inhibits PARP1 [SIGNOR; PMID 11907276]
- CASP7 complex inhibits PARP1 [SIGNOR; PMID 11058599]
- EGFR (Epidermal growth factor receptor) activates PARP1 [SIGNOR; PMID 30573522]
- NAT10 (RNA cytidine acetyltransferase) activates PARP1 [SIGNOR; PMID 31616951]
- NMNAT1 (Nicotinamide/nicotinic acid mononucleotide adenylyltransferase 1) activates PARP1 [DIP, Wang; PMID 17360427]
- PHRF1 (PHD and RING finger domain-containing protein 1) inhibits PARP1 [SIGNOR; PMID 25855964]
- PRKAA1 (5'-AMP-activated protein kinase catalytic subunit alpha-1) acts on PARP1 [PhosphoSite; PMID 23382195]
- PRKACA (cAMP-dependent protein kinase catalytic subunit alpha) activates PARP1 [PhosphoSite, SIGNOR; PMID 25069723]
- RNF144A (E3 ubiquitin-protein ligase RNF144A) inhibits PARP1 [SIGNOR; PMID 29212245]
- SUMO3 (Small ubiquitin-related modifier 3) inhibits PARP1 [SPIKE; PMID 19622798]
- ZNF365 (Protein ZNF365) activates PARP1 [SIGNOR; PMID 23966166]
- ZNF365 (Talanin) activates PARP1 [SIGNOR; PMID 23966166]
- Signalling regulators without a cited paper, each activates PARP1: CAMK2D, FGF2, ILK, INS, SUCLA2 [Wang]
- Signalling regulators without a cited paper, each acts on PARP1: PRKAA2 [PhosphoSite, iPTMnet]
- Signalling regulators without a cited paper, each inhibits PARP1: RIPK1 [Cui2007, Wang]
- ETS1 (Protein C-ets-1) activates (majority of sources) or inhibits PARP1 [ExTRI, GEREDB, NTNU.Curated, PAZAR, RegNetwork, TRED, TRRUST, DoRothEA confidence A; PMID 10435618, 11973649, 24448423]
- MYC (Myc proto-oncogene protein) induces transcription of PARP1 [DoRothEA-A, ExTRI, HTRI, HTRIdb, NTNU.Curated, RegNetwork, TRED, DoRothEA confidence A; PMID 12695333, 23277454]
- YY1 (Transcriptional repressor protein YY1) represses transcription of PARP1 [ExTRI, NTNU.Curated, TRRUST, DoRothEA confidence D; PMID 22937159, 9367892]
- EP300 (Histone acetyltransferase p300) induces transcription of PARP1 [TRRUST; PMID 17065349]
- FOXP3 (Forkhead box protein P3) regulates transcription of PARP1 [HTRIdb; PMID 20554955]
- STAT6 (Signal transducer and activator of transcription 6) regulates transcription of PARP1 [PAZAR; PMID 21828071]
- TRIM28 (Transcription intermediary factor 1-beta) regulates transcription of PARP1 [PAZAR; PMID 17542650]
- Transcription factors without a cited paper, each induces transcription of PARP1: NFATC2 [TFactS]
- hsa-miR-124-3p targets the mRNA of PARP1 [miRTarBase; PMID 32641757, 34131409]
- hsa-miR-17-5p targets the mRNA of PARP1 [miRTarBase; PMID 32442343, 36246167]
- hsa-miR-1-3p targets the mRNA of PARP1 [ncRDeathDB; PMID 18818206]
- hsa-miR-1-5p targets the mRNA of PARP1 [ncRDeathDB; PMID 18818206]
- hsa-miR-139 targets the mRNA of PARP1 [ncRDeathDB; PMID 24885920]
- hsa-miR-181c targets the mRNA of PARP1 [miRTarBase; PMID 36676955]
- hsa-miR-199a* targets the mRNA of PARP1 [ncRDeathDB; PMID 25262514]
- hsa-miR-204-3p targets the mRNA of PARP1 [ncRDeathDB; PMID 25006436]
- hsa-miR-204-5p targets the mRNA of PARP1 [ncRDeathDB; PMID 25006436]
- hsa-miR-216b-5p targets the mRNA of PARP1 [miRTarBase; PMID 28281524]
- hsa-miR-223-3p targets the mRNA of PARP1 [miRTarBase; PMID 23757351]
- hsa-miR-335 targets the mRNA of PARP1 [miRTarBase; PMID 27871924]
- hsa-miR-34b-3p targets the mRNA of PARP1 [ncRDeathDB; PMID 23155254]
- hsa-miR-34b;hsa-miR-34b* targets the mRNA of PARP1 [ncRDeathDB; PMID 23155254]
- hsa-miR-34c-3p targets the mRNA of PARP1 [ncRDeathDB; PMID 23155254]
- hsa-miR-34c-5p targets the mRNA of PARP1 [ncRDeathDB; PMID 23155254]
- hsa-miR-449 targets the mRNA of PARP1 [ncRDeathDB; PMID 21418558]
- hsa-miR-449b-3p targets the mRNA of PARP1 [ncRDeathDB; PMID 21418558]
- hsa-miR-449b-5p targets the mRNA of PARP1 [ncRDeathDB; PMID 21418558]
- hsa-miR-449c* targets the mRNA of PARP1 [ncRDeathDB; PMID 21418558]
- hsa-miR-449c-5p targets the mRNA of PARP1 [ncRDeathDB; PMID 21418558]
- hsa-miR-708 targets the mRNA of PARP1 [miRTarBase, ncRDeathDB; PMID 23754151]
- hsa-miR-708* targets the mRNA of PARP1 [ncRDeathDB; PMID 23754151]
- Small molecules without a cited paper, each acts on PARP1: 108150, 135565082, 23725625, 24958200, 9931954 [CancerDrugsDB]
- RRP1B acts on PARP1 [LncRNADisease; PMID 19710015]
- pcgem1 acts on PARP1 [ncRDeathDB; PMID 16569192]
- Phosphorylation at Ser177 by PRKAA1 [PhosphoSite]; PRKAA2 [PhosphoSite]
- Phosphorylation at Ser179 by ATR [PhosphoSite, REACH, SIGNOR, Sparser; PMID 33811702]
- Cleavage at Asp214 by CASP1 [HPRD; PMID 7642516]
- Phosphorylation at Ser372 by MAPK1 [HPRD, PhosphoSite, REACH, RLIMS-P, SIGNOR, Sparser, phosphoELM; PMID 16627622, 26637332]
- Phosphorylation at Thr373 by MAPK1 [PhosphoSite, REACH, RLIMS-P, SIGNOR, Sparser; PMID 16627622, 26637332]
- Phosphorylation at Ser465 by PRKACA [PhosphoSite, SIGNOR; PMID 25069723]
- Phosphorylation at Ser782 by PRKACA [PhosphoSite, SIGNOR; PMID 25069723]; CDK5 [PhosphoSite, SIGNOR; PMID 21922195]
- Phosphorylation at Ser785 by PRKACA [PhosphoSite, SIGNOR; PMID 25069723]; CDK5 [PhosphoSite, RLIMS-P, SIGNOR; PMID 21922195]
- Phosphorylation at Ser786 by CDK5 [PhosphoSite, RLIMS-P, SIGNOR; PMID 21922195]
- Phosphorylation at Tyr907 by MET [PhosphoSite, REACH, RLIMS-P, SIGNOR, Sparser; PMID 26779812, 28255272, 29805738, 30573522, 31835379, 32180937, 32201536, 32405340, 32563252, 33015624, 33520371]
- Acetylation at Lys949 by NAT10 [SIGNOR; PMID 31616951]
- Binding partners, no direction known: AR [InnateDB, NetPath; PMID 17011549, 15640154]; BUB3 [BioGRID, HPRD; PMID 12011073]; CDKN1A [HINT, HPRD; PMID 12930846, 20303835]; CENPB [HPRD, SPIKE; PMID 12011073, 16713569]; GZMB [HINT, HPRD, InnateDB; PMID 12745270, 16798735, 9586635]; H2AX [HINT, IntAct, SPIKE; PMID 16377563, 18406329, 20000738, 20085707, 33961781, 27728808]; H3-3B [BioGRID, HINT; PMID 20525793, 28190768]; HMGB1 [BioGRID, HINT; PMID 29721183, 28190768]; LIG3 [HINT, HPRD, Lit-BM-17; PMID 12897160, 24778456, 35271311]; MACROD1 [HINT, IntAct; PMID 25735744, 33961781]; MACROH2A1 [BioGRID, HINT, HPRD; PMID 23473667, 17322296, 25417162, 35271311, 17158748]; NEDD8 [HINT, HPRD; PMID 16620772, 30804002]; OARD1 [IntAct, Lit-BM-17; PMID 23481255]; PARP2 [BioGRID, HINT, HPRD; PMID 11948190, 19629035, 35271311, 12217960]; PARP3 [BioGRID, HPRD; PMID 12640039, 20064938]; PCNA [HINT, HPRD; PMID 12930846, 20129057, 20303835, 21690293]; POU2F1 [HPRD, Lit-BM-17; PMID 9537509]; RARA [HINT, HPRD; PMID 15808511, 25303530]; RBM14 [HPRD, SPIKE; PMID 11443112, 16713569]; RECQL [DIP, HINT, IntAct; PMID 23396353, 35271311]; RECQL4 [SPIKE; PMID 16949575]; RELA [HINT, HPRD, InnateDB, SPIKE; PMID 11590148, 16204234, 16799643, 14743216, 17145710]; RNF146 [HINT, IntAct; PMID 21799911, 21825151, 35271311]; RPS3A [BioGRID, HPRD; PMID 11790116]; TCF3 [DIP, Lit-BM-17; PMID 9050988]; TCF7L2 [HINT, SPIKE; PMID 17283121, 30833792, 17145710]; UBE2I [HINT, Lit-BM-17; PMID 15561718, 19596686, 23871147, 9197546]; WRN [HINT, HPRD, IntAct, SPIKE; PMID 14596914, 14734561, 17145710]; XRCC5 [HINT, HPRD, SPIKE; PMID 10400681, 14734561, 16490787, 17283121, 20085707, 21575865, 35271311, 17145710]; XRCC6 [HINT, HPRD, NetPath, SPIKE; PMID 10400681, 14734561, 16490787, 17283121, 33961781, 35271311, 15640154, 17145710]
- Binding partners, no direction known: ZNF423 [HINT, HPRD, Lit-BM-17, SPIKE; PMID 14623329, 22863007, 16713569]

Intercellular roles and location: intracellular, receptor
SIGNOR pathways: Acute Myeloid Leukemia; COVID-19 Causal Network; Death Receptor Signaling; Inhibition of Apoptosis; Mitochondrial Control of Apoptosis; SARS-COV APOPTOSIS; TNF-alpha Signaling
NetPath pathways: Androgen receptor (AR); Corticotropin-releasing hormone (CRH); Oncostatin-M (OSM); TNF-related weak inducer of apoptosis (TWEAK); Tumor necrosis factor (TNF) alpha